Jerby2010_Liver_Metabolism (BioModels MODEL1009150002): Riboflavin Metabolism
Organism: an unnamed organism
4 reactions and 7 genes.

1. FAD diphosphatase, EC 3.6.1.18, 3.6.1.9
   Flavin adenine dinucleotide oxidized + H2O -> AMP + FMN + 2 H+  (cytoplasm)
   Genes: 5167.1

2. acid phosphatase (FMN)
   FMN + H2O -> Phosphate + Riboflavin  (cytoplasm)
   Genes: (52.1) or (52.3) or (52.2)

3. riboflavin kinase, EC 2.7.1.26
   ATP + Riboflavin -> ADP + FMN + H+  (cytoplasm)
   Genes: 55312.1

4. FMN adenylyltransferase, EC 2.7.7.2
   ATP + FMN + H+ -> Flavin adenine dinucleotide oxidized + Diphosphate  (cytoplasm)
   Genes: (80308.1) or (80308.2)

Genes: 55312.1, 52.1, 52.3, 52.2, 5167.1, 80308.1, 80308.2